Organism: Mycoplasmoides pneumoniae (strain ATCC 29342 / M129 / Subtype 1) (Mycoplasma pneumoniae)

Sub-pathway: (S)-lactate from pyruvate
Step 1 of 1: L-lactate dehydrogenase, gene ldh (MPN_674), UniProt P78007, EC 1.1.1.27
  (S)-lactate + NAD(+) = pyruvate + NADH + H(+) [RHEA:23444]
  Location: Cytoplasm
  Function: Catalyzes the conversion of lactate to pyruvate.
  Evidence for the pathway: by sequence model

Pathway: pyruvate fermentation to lactate (fermentation) in Mycoplasmoides pneumoniae (strain ATCC 29342 / M129 / Subtype 1) (Mycoplasma pneumoniae).
